HK3 (hexokinase 3 (white cell))
Signalling relations curated in SPIKE. Organism: Homo sapiens.

- Interacts with: GRN (IP) [PMID 16713569]; IGFBP4 (IP) [PMID 16189514]